Kinase or kinase group: FGFR group
Species: Homo sapiens
Database: Phospho.ELM

Substrates and sites (1):
- RPS6KA3 (ribosomal protein S6 kinase A3): Y488 TLKDVYDDGKYVYVVTELMKG; PMID 17785202
